Organism: Cupriavidus metallidurans (strain ATCC 43123 / DSM 2839 / NBRC 102507 / CH34) (Ralstonia metallidurans)

Member: 3-demethoxyubiquinol 3-hydroxylase, gene coq7 (Rmet_3138), UniProt Q1LIL6, EC 1.14.99.60
  a 5-methoxy-2-methyl-3-(all-trans-polyprenyl)benzene-1,4-diol + AH2 + O2 = a 3-demethylubiquinol + A + H2O [RHEA:50908]
  Cofactors: Fe cation
  Location: Cell membrane; Peripheral membrane protein
  Function: Catalyzes the hydroxylation of 2-nonaprenyl-3-methyl-6-methoxy-1,4-benzoquinol during ubiquinone biosynthesis.
  Evidence for the pathway: by sequence model
Member: 4-hydroxybenzoate octaprenyltransferase, gene ubiA (Rmet_2939), UniProt Q1LJ64, EC 2.5.1.39
  all-trans-octaprenyl diphosphate + 4-hydroxybenzoate = 4-hydroxy-3-(all-trans-octaprenyl)benzoate + diphosphate [RHEA:27782]
  Cofactors: Mg(2+)
  Location: Cell inner membrane; Multi-pass membrane protein
  Evidence for the pathway: by sequence model
Member: Probable chorismate pyruvate-lyase, gene ubiC (Rmet_3058), UniProt Q1LIU6, EC 4.1.3.40
  chorismate = 4-hydroxybenzoate + pyruvate [RHEA:16505]
  Location: Cytoplasm
  Function: Removes the pyruvyl group from chorismate, with concomitant aromatization of the ring, to provide 4-hydroxybenzoate (4HB) for the ubiquinone pathway.
  Evidence for the pathway: by sequence model
Member: 3-octaprenyl-4-hydroxybenzoate carboxy-lyase, gene ubiD (Rmet_2698), UniProt Q1LJV5, EC 4.1.1.98
  a 4-hydroxy-3-(all-trans-polyprenyl)benzoate + H(+) = a 2-(all-trans-polyprenyl)phenol + CO2 [RHEA:41680]
  Cofactors: prenylated FMN, Mn(2+)
  Location: Cell membrane; Peripheral membrane protein
  Evidence for the pathway: by sequence model
Member: Ubiquinone/menaquinone biosynthesis C-methyltransferase UbiE, gene ubiE (Rmet_0371), UniProt Q1LRG9, EC 2.1.1.163, 2.1.1.201
  a 2-demethylmenaquinol + S-adenosyl-L-methionine = a menaquinol + S-adenosyl-L-homocysteine + H(+) [RHEA:42640]
  a 2-methoxy-6-(all-trans-polyprenyl)benzene-1,4-diol + S-adenosyl-L-methionine = a 5-methoxy-2-methyl-3-(all-trans-polyprenyl)benzene-1,4-diol + S-adenosyl-L-homocysteine + H(+) [RHEA:28286]
  Evidence for the pathway: by sequence model

Pathway: ubiquinone biosynthesis (cofactor biosynthesis) in Cupriavidus metallidurans (strain ATCC 43123 / DSM 2839 / NBRC 102507 / CH34) (Ralstonia metallidurans).
